A human disease entry

## Genes
* COPB1 (coat protein complex I subunit beta 1)

## Networks
* Lysosome biogenesis (nt06550)

Name of this disease: Baralle-Macken syndrome
KEGG disease H02708
Category: Congenital malformation

Baralle-Macken syndrome (BARMACS) is a novel severe neurodevelopmental syndrome with cataracts and variable microcephaly. It has been reported that mutations in COPB1 cause this disease. COPB1 encodes the beta-subunit of coat protein complex 1 (COPI), that is integral in the sorting and retrograde trafficking of proteins and lipids from the Golgi apparatus to the endoplasmic reticulum.

## Classification
* Human diseases in ICD-11 classification > 20 Developmental anomalies > Multiple developmental anomalies or syndromes > LD20  Syndromes with central nervous system anomalies as a major feature
* Pathway-based classification of diseases > Cellular process > nt06550  Lysosome biogenesis

## Cross-references
* ICD-11: LD20.2
* OMIM: 619255

## References
* Macken WL et al. Biallelic variants in COPB1 cause a novel, severe intellectual disability syndrome with cataracts and variable microcephaly. Genome Med 13:34 (2021) doi:10.1186/s13073-021-00850-w
